Pathway figure: BMP signaling and negative regulation in bone formation
Paper: TGF-β and BMP Signaling in Osteoblast Differentiation and Bone Formation. Guiqian Chen, et al. Int J Biol Sci. 2012;8(2):272-288. PMC3269610, Figure 2
Text mining of the figure suggests these Homo sapiens genes: SOST, RUNX2, DKK1, MSC

Caption: BMP signaling and negative regulation in bone formation. Smad-dependent-BMP signaling binds to receptor type II (R-II) and receptor type I (R-I) and then the signaling transduces to their Smads. Activated Smads form a complex with Smad4 and then translocate into the nucleus where they interact with other transcription factors to trigger target gene expression. Neogenin regulates BMP receptor association and Smad1/5/8 signaling. Activated Smads regulate expression of transcriptional factors and transcriptional coactivators important in osteoblasts (Dlx5, Runx2 and Osx). Smad6 binds type I BMP receptor and prevents Smad1/5/8 to be activated. Non-Smad-dependent TAK1 signaling pathway also regulates bone formation. The interplay between BMPs and Wnt signaling affects bone formation . BMPRIA signaling upregulates Sost expression primarily through Smad-dependent signaling, while it upregulates DKK1 through Smad-dependent and non-Smad-dependent signaling. Both Sost and DKK1 inhibit canonical Wnt signaling, leading to a decrease in bone mass. P: phosphorylation; Ub: ubiquitination.
